Phospho1 (MGI:MGI:2447348)
Organism: Mus musculus
Type: Gene Ontology causal activity model

Annotated activities:
- Phospho1 acts causally upstream of or within endochondral ossification (occurs in endochondral bone) [mutant phenotype: PMID 20684022]
- Phospho1 acts causally upstream of or within bone mineralization involved in bone maturation (occurs in tibia) [mutant phenotype: PMID 21272676]
- Phospho1 acts causally upstream of or within bone mineralization involved in bone maturation (occurs in femur) [mutant phenotype: PMID 21272676]
- Phospho1 has pyrophosphatase activity [sequence orthology: GO_REF:0000008]
Other statements:
- Phospho1 (located in extracellular matrix (part of bone)) [direct assay: PMID 19874193]
- Phospho1 (located in extracellular matrix) [sequence orthology: PMID 16837257]
- Phospho1 (located in extracellular membrane-bounded organelle (part of bone)) [direct assay: PMID 19874193]
- Phospho1 (located in extracellular membrane-bounded organelle) [sequence orthology: PMID 16837257]